RFXANK: innate immunity interactions
Curated in InnateDB. Organism: Homo sapiens.

- COL1A2 interacts with RFXANK (transcriptional regulation; COL1A2 dna). affinity chromatography technology, embryonic kidney cell line, PMID 19465385; chromatin immunoprecipitation assays, embryonic kidney cell line, PMID 19465385
- RFXANK interacts with HDAC2 (physical association). anti tag coimmunoprecipitation, embryonic kidney cell line, PMID 19465385
- RFXANK interacts with NFKBIL1 (physical association). anti tag coimmunoprecipitation, embryonic kidney cell line, PMID 17353931; affinity chromatography technology, epithelial cell, embryonic kidney cell line, PMID 17353931
- RFXANK interacts with RFX5 (physical association). anti tag coimmunoprecipitation, embryonic kidney cell line, PMID 19465385